# GLUL gain-of-function mutation
KEGG variant 2752v2, Homo sapiens
Type: Gain of function
Gene: GLUL  glutamine synthetase

[Variations]
  mutations; OmimVar: 138290

[Networks]
  Neuroactive ligand signaling (nt06544)

[Diseases]
  Early infantile epileptic encephalopathy (H00606)

[References]
  Jones AG et al. Clustered de novo start-loss variants in GLUL result in a developmental and epileptic encephalopathy via stabilization of glutamine synthetase. Am J Hum Genet 111:729-741 (2024) doi:10.1016/j.ajhg.2024.03.005
